Plausible product‐forming steps for ring‐opening of C3H5ClO with CH3OH over Al‐BEA
In Situ NMR and Kinetics Reveal Origins of Regioselectivity Differences for Epichlorohydrin Ring‐Opening in Lewis and Brønsted Acid Zeolites. David S. Potts, et al. Angew Chem Int Ed Engl. 2025 Oct 27;64(50). PMC12684356, S1

Plausible product‐forming steps for ring‐opening of C3H5ClO with CH3OH over Al‐BEA. Reaction may proceed through a concerted SN2 pathway with an activated CH3OH intermediate (blue) or a stepwise SN1 pathway in which C3H5ClO ring‐opens to form carbocations, followed by adsorption and activation of CH3OH (black). For brevity, we do not show the reversible adsorption of CH3CN molecules (step 1) in this cycle
